A drug group

[Class]
Neuropsychiatric agent
DG01498  NMDA receptor antagonist
Metabolizing enzyme substrate
DG02919  CYP2B6 substrate
DG01642  CYP2C9 substrate
DG01639  CYP2C19 substrate
DG01633  CYP3A/CYP3A4 substrate
DG02913  CYP3A4 substrate
DG02924  UGT substrate

This drug group is Esketamine.
KEGG drug group DG01829

[Members]
D07283  Esketamine (USAN/INN)
D10627  Esketamine hydrochloride (JAN/USAN)  <US>

[Comment]
ATC code: N01AX14 N06AX27
